Cofactors ThiamineMetabolism in Plasmodium falciparum
Subsystem of Plata2010_P_falciparum_iTH366 (BioModels MODEL1007060000), a genome-scale metabolic model of Plasmodium falciparum. It holds 7 reactions and 7 genes.

reaction | equation | compartment | EC | gene rule | PMID
hydroxyethylthiazole_kinase | 4 Methyl 5 2 hydroxyethyl thiazole + ATP_C10H12N5O13P3 -> 4 Methyl 5 2 phosphoethyl thiazole + ADP_C10H12N5O10P2 + H_H | cytosol | 2.7.1.50 | (PFF1335c) or (PFL1920c) | -
thiamine-phosphate_diphosphorylase | 2 Methyl 4 amino 5 hydroxymethylpyrimidine diphosphate + 4 Methyl 5 2 phosphoethyl thiazole + H_H -> Diphosphate_HO7P2 + Thiamin monophosphate | cytosol | 2.5.1.3 | PFF0680c | -
thiamine-phosphate_kinase | ATP_C10H12N5O13P3 + Thiamin monophosphate -> ADP_C10H12N5O10P2 + Thiamine diphosphate | cytosol | 2.7.4.16 | - | -
hydroxymethylpyrimidine_kinase | 4 Amino 5 hydroxymethyl 2 methylpyrimidine + ATP_C10H12N5O13P3 -> 4 Amino 2 methyl 5 phosphomethylpyrimidine + ADP_C10H12N5O10P2 + H_H | cytosol | 2.7.1.49 | PFE1030c | -
phosphomethylpyrimidine_kinase | 4 Amino 2 methyl 5 phosphomethylpyrimidine + ATP_C10H12N5O13P3 -> 2 Methyl 4 amino 5 hydroxymethylpyrimidine diphosphate + ADP_C10H12N5O10P2 | cytosol | 2.7.4.7 | PFE1030c | -
thiamine_diphosphokinase | ATP_C10H12N5O13P3 + Thiamin_C12H17N4OS -> AMP_C10H12N5O7P + H_H + Thiamine diphosphate | cytosol | 2.7.6.2 | PFI1195c | -
cysteine_desulfurase | L Cysteine + 1 deoxy D xylulose 5 phosphate + L Tyrosine -> 4 Hydroxy benzyl alcohol + 4 Methyl 5 2 hydroxyethyl thiazole + L Alanine + CO2_CO2 | mitochondria | 2.8.1.7 | (MAL7P1_150) or (PF07_0068) | -

Genes: PFF1335c, PFL1920c, PFE1030c, PFI1195c, PFF0680c, MAL7P1_150, PF07_0068